FEZ1 (fasciculation and elongation protein zeta 1 (zygin I))
Signalling relations curated in SPIKE. Organism: Homo sapiens.

- Interacts with: CSTF2 (IP) [PMID 16169070, 16713569]; DNAAF5 (Y2H) [PMID 16169070, 17145710]; LRIF1 (Y2H) [PMID 15383276]; CEP126 (Y2H) [PMID 17145710]; CCL7 (IP) [PMID 16169070]; DIS3L2 (Y2H) [PMID 16169070]; PDCD7 (IP) [PMID 16169070]; STAR (IP) [PMID 16169070]; BORA (Y2H) [PMID 17145710]; TAC3 (IP) [PMID 16169070]; TOMM20 (IP) [PMID 16169070]; P4HB (IP) [PMID 16169070]; TTR (IP) [PMID 16169070]; OLFML3 (IP) [PMID 16169070]; NDUFB9 (IP) [PMID 16169070]; HTATSF1 (IP) [PMID 16169070]; BARD1 (IP) [PMID 15383276, 16713569]; NEK1 (Y2H) [PMID 17145710]; COL9A2 (IP) [PMID 16169070]; HTT (IP) [PMID 15383276, 16713569]; GTF2F1 (IP) [PMID 16169070]; PPP4R3B (Y2H) [PMID 16169070]; PTPRS (IP) [PMID 16169070]; PTH (IP) [PMID 16169070]; PTN (IP) [PMID 16713569]
- Interacts with: NBR1 (IP) [PMID 16713569]; TXNDC9 (IP) [PMID 16169070]; IMMT (IP) [PMID 15383276, 16713569]